Nid1 (MGI:MGI:97342)
GO-CAM causal activity model. Organism: Mus musculus.

Annotated activities:
- Nid1 has collagen binding [direct assay: PMID 17517882]
- Nid1 has extracellular matrix binding [direct assay: PMID 18757743]
- Nid1 has laminin-1 binding [direct assay: PMID 17517882]
- Nid1 acts causally upstream of or within glomerular basement membrane development [mutant phenotype: PMID 14566019]
- Nid1 acts causally upstream of or within cell-matrix adhesion [direct assay: PMID 12243745]
- Nid1 acts causally upstream of or within extracellular matrix organization [direct assay: PMID 18757743]
- Nid1 acts causally upstream of or within positive regulation of cell-substrate adhesion [direct assay: PMID 18757743]
- Nid1 has protein binding; input Lamc2 [physical interaction: PMID 11733994]
- Nid1 has protein binding; input Lama1 [physical interaction: PMID 8995276]
Other statements:
- Nid1 (located in basement membrane (part of Reichert's membrane)) [direct assay: PMID 15895400]
- Nid1 (located in basement membrane (part of capillary)) [direct assay: PMID 15895400]
- Nid1 (located in basement membrane (part of decidua)) [direct assay: PMID 15895400]
- Nid1 (located in basement membrane (part of embryo ectoderm)) [direct assay: PMID 10639489]
- Nid1 (located in basement membrane (part of embryo ectoderm)) [direct assay: PMID 15895400]
- Nid1 (located in basement membrane (part of embryo endoderm)) [direct assay: PMID 15895400]
- Nid1 (located in basement membrane (part of embryo)) [direct assay: PMID 18757743]
- Nid1 (located in basement membrane (part of extraembryonic ectoderm)) [direct assay: PMID 15895400]
- Nid1 (located in basement membrane (part of extraembryonic endoderm)) [direct assay: PMID 15895400]
- Nid1 (located in basement membrane (part of glomerular tuft)) [direct assay: PMID 7670489]
- Nid1 (located in basement membrane) [author statement supported by traceable reference: PMID 10958695]
- Nid1 (located in cell periphery) [direct assay: PMID 19295126]
- Nid1 (located in extracellular matrix (part of liver caudate lobe parenchyma)) [direct assay: PMID 16618944]
- Nid1 (located in extracellular matrix (part of liver left lobe parenchyma)) [direct assay: PMID 16618944]
- Nid1 (located in extracellular matrix (part of liver parenchyma)) [direct assay: PMID 16618944]
- Nid1 (located in extracellular matrix (part of liver quadrate lobe parenchyma)) [direct assay: PMID 16618944]